calpain inhibitor III
Chlorocebus aethiops, Comparative Toxicogenomics Database, MeSH C058076

Effects on cell and tissue processes:
- calpain inhibitor III results in decreased viral life cycle, in Vero Cells (PMID 15074711)
